A KEGG ortholog group

Reactions catalysed
* Dimethylamine + H2O + Electron-transferring flavoprotein <=> Methylamine + Formaldehyde + Reduced electron-transferring flavoprotein (R01588)
* Trimethylamine + H2O + Electron-transferring flavoprotein <=> Dimethylamine + Formaldehyde + Reduced electron-transferring flavoprotein (R02511)

Pathways
* Methane metabolism (map00680)
* Metabolic pathways (map01100)
* Microbial metabolism in diverse environments (map01120)
* Carbon metabolism (map01200)

Functional classification
* Enzymes > 1. Oxidoreductases > 1.5  Acting on the CH-NH group of donors > 1.5.8  With a flavin or flavoprotein as acceptor > 1.5.8.1  dimethylamine dehydrogenase
* Enzymes > 1. Oxidoreductases > 1.5  Acting on the CH-NH group of donors > 1.5.8  With a flavin or flavoprotein as acceptor > 1.5.8.2  trimethylamine dehydrogenase

Name of this ortholog: dimethylamine/trimethylamine dehydrogenase
KEGG ortholog K00317
Symbol: dmd-tmd
EC: 1.5.8.1, 1.5.8.2

Cross-references
* COG: COG1902
* GO: 0047133 0050470

References
* Jones M et al. Electron transfer and conformational change in complexes of trimethylamine dehydrogenase and electron transferring flavoprotein. J Biol Chem 277:8457-65 (2002) doi:10.1074/jbc.M111105200
* Yang CC et al. The primary structure of Hyphomicrobium X dimethylamine dehydrogenase. Relationship to trimethylamine dehydrogenase and implications for substrate recognition. Eur J Biochem 232:264-71 (1995) PMID:7556160
